Participants:
- 6alpha-hydroxy-28-norcastasterone [6α-hydroxy-28-norcastasterone]: CHEBI:188996; formula C27H48O5, charge 0; SMILES CC(C)C[C@@H](O)[C@H](O)[C@@H](C)[C@H]1CC[C@H]2[C@@H]3C[C@H](O)[C@H]4C[C@H](O)[C@H](O)C[C@]4(C)[C@H]3CC[C@]12C
- reduced [NADPH--hemoprotein reductase]: GENERIC:11964; reactive part FMNH2 (CHEBI:57618)
- O2 [dioxygen]: CHEBI:15379; formula O2, charge 0; SMILES O=O
- 28-norcastasterone: CHEBI:188997; formula C27H46O5, charge 0; SMILES CC(C)C[C@@H](O)[C@H](O)[C@@H](C)[C@H]1CC[C@H]2[C@@H]3CC(=O)[C@H]4C[C@H](O)[C@H](O)C[C@]4(C)[C@H]3CC[C@]12C
- oxidized [NADPH--hemoprotein reductase]: GENERIC:11965; reactive part FMN (CHEBI:58210)
- H(+) [hydron]: CHEBI:15378; formula H, charge 1; SMILES [H+]
- 2 x H2O [water]: CHEBI:15377; formula H2O, charge 0; SMILES O
Reaction SMILES (left to right): [H][C@@]12C[C@H](O)[C@@]3([H])C[C@H](O)[C@H](O)C[C@]3(C)[C@@]1([H])CC[C@@]1(C)[C@@]2([H])CC[C@]1([H])[C@H](C)[C@@H](O)[C@H](O)CC(C)C.CC1=C(C)C=C2C(=C1)NC1=C(NC(=O)NC1=O)N2C[C@H](O)[C@H](O)[C@H](O)COP(=O)([O-])[O-].O=O>>[H][C@@]12CC(=O)[C@@]3([H])C[C@H](O)[C@H](O)C[C@]3(C)[C@@]1([H])CC[C@@]1(C)[C@@]2([H])CC[C@]1([H])[C@H](C)[C@@H](O)[C@H](O)CC(C)C.CC1=C(C)C=C2C(=C1)/N=C1/C(=O)[N-]C(=O)N=C1N2C[C@H](O)[C@H](O)[C@H](O)COP(=O)([O-])[O-].[H]O[H].[H]O[H].[H+]
Status: approved, chemically balanced.

Enzymes curated in Swiss-Prot (1 proteins, 1 organisms):
- Arabidopsis thaliana (Mouse-ear cress): CYP85A2, Cytochrome P450 85A2 (Q940V4; physiological direction left-to-right; experimental; PMID:11402205)

Literature: PMID:22170941

These participants make up RHEA:70155: 6alpha-hydroxy-28-norcastasterone + reduced [NADPH--hemoprotein reductase] + O2 = 28-norcastasterone + oxidized [NADPH--hemoprotein reductase] + 2 H2O + H(+)
Comment: RHEA:70155 part of RHEA:70147
